Pathway: tetrahydrofolate interconversion
Organism: Bacillus cereus (strain AH187)

Class: One-carbon metabolism

Member: Formate--tetrahydrofolate ligase, gene fhs (BCAH187_A2201), UniProt B7HP29, EC 6.3.4.3
  (6S)-5,6,7,8-tetrahydrofolate + formate + ATP = (6R)-10-formyltetrahydrofolate + ADP + phosphate [RHEA:20221]
  Evidence for the pathway: by sequence model
Member: Bifunctional protein FolD, gene folD (BCAH187_A4311), UniProt B7HNU4, EC 1.5.1.5, 3.5.4.9
  (6R)-5,10-methylene-5,6,7,8-tetrahydrofolate + NADP(+) = (6R)-5,10-methenyltetrahydrofolate + NADPH [RHEA:22812]
  (6R)-5,10-methenyltetrahydrofolate + H2O = (6R)-10-formyltetrahydrofolate + H(+) [RHEA:23700]
  Evidence for the pathway: by sequence model
Member: Serine hydroxymethyltransferase, gene glyA (BCAH187_A5494), UniProt B7HY76, EC 2.1.2.1
  (6R)-5,10-methylene-5,6,7,8-tetrahydrofolate + glycine + H2O = (6S)-5,6,7,8-tetrahydrofolate + L-serine [RHEA:15481]
  Cofactors: pyridoxal 5'-phosphate
  Location: Cytoplasm
  Function: Catalyzes the reversible interconversion of serine and glycine with tetrahydrofolate (THF) serving as the one-carbon carrier. This reaction serves as the major source of one-carbon groups required for the biosynthesis of purines, thymidylate, methionine, and other important biomolecules. Also exhibits THF-independent aldolase activity toward beta-hydroxyamino acids, producing glycine and aldehydes, via a retro-aldol mechanism.
  Evidence for the pathway: by sequence model
